# IgG1 - Ig lambda 1 immunoglobulin complex, constant regions
Organism: Homo sapiens
Complex Portal accession: CPX-6931
Also called: IgG antibody complex
Assembly: Heterotetramer

Membrane-bound or secreted glycoprotein produced by B lymphocytes. In the recognition phase of humoral immunity, the membrane-bound immunoglobulins serve as receptors which, upon binding of a specific antigen, trigger the clonal expansion and differentiation of B lymphocytes into immunoglobulin-secreting plasma cells. Secreted immunoglobulins (also known as antibodies) mediate the effector phase of humoral immunity, which results in the elimination of bound antigens. IgG occurs predominantly in secreted form and is responsible for longlasting humoral immunity.

Properties: Immunoglobulins consist of two heavy (H) and two light (L) chain subunits. All subunits both contain extracellular constant and variable domains; the variable domains are omitted from this entry as they are unique to each B cell. The antigen binding site is formed by three regions of sequence variability (the complementarity determining regions, or CDRs) of one heavy chain pairing with the three CDRs of its associated light chain. The variable domains are assembled by a process called V-(D)-J rearrangement and can then be subjected to somatic hypermutations which, after exposure to antigen and selection, allow affinity maturation for a particular antigen. Thus, each immunoglobulin has two antigen binding sites with remarkable affinity for a specific antigen.

Gene Ontology: plasma membrane (GO:0005886); adaptive immune response (GO:0002250); antigen binding (GO:0003823); immunoglobulin receptor binding (GO:0034987); IgG immunoglobulin complex (GO:0071735); B cell receptor signaling pathway (GO:0050853); extracellular space (GO:0005615)

Components:
1. IGHG1 (Immunoglobulin heavy constant gamma 1, UniProt P01857), 2 copies
2. IGLC1 (Immunoglobulin lambda constant 1, UniProt P0CG04), 2 copies

Reactome: R-HSA-182629
Evidence: biological system reconstruction evidence based on inference from background scientific knowledge used in manual assertion (ECO:0005547)
References: PMID 20176268